COA7 (Sel1 repeat containing 1)
Signalling relations curated in SPIKE. Organism: Homo sapiens.

- Upstream: MYC activates (+) COA7 by transcription regulation. MYC putative target genes [Zeller 2006, PMID 17093053]